Ethanol
Drosophila melanogaster, Comparative Toxicogenomics Database, MeSH D000431

Ethanol results in increased expression of mRNA:
- Clic (PMID 22239914)
- puc (PMID 23227189)

Ethanol results in increased activity of protein:
- bsk (PMID 16451733)

Interactions in context:
- ADH protein results in increased oxidation of Ethanol (PMID 11437916)
- BSK affects the reaction [TAO results in increased susceptibility to Ethanol] (PMID 23227189)
- BSK results in decreased susceptibility to Ethanol (PMID 23227189)
- CLIC protein affects the susceptibility to Ethanol (PMID 22239914)
- HANG protein results in decreased susceptibility to Ethanol (PMID 16094367)
- PUC results in increased susceptibility to Ethanol (PMID 23227189)
- [Ethanol binds to SHAW protein] inhibits the reaction [SHAW protein results in increased transport of Potassium] (PMID 14503874)
- TAK1 mutant form inhibits the reaction [Ethanol results in increased activity of SLPR protein] (PMID 16451733)
- TAO results in increased susceptibility to Ethanol (PMID 23227189)
- TBH protein results in decreased susceptibility to Ethanol (PMID 16094367)
